Organism: Homo sapiens

Regulation collected from pathway and interaction resources:
SMAD3 (SMAD family member 3) activates [this gene product] [ACSN, HPRD, SPIKE; PMID 11074002, 14976548, 9389648, 15231748, 16189514]
NOTCH1 (Neurogenic locus notch homolog protein 1) activates [this gene product] [ACSN, Wang; PMID 14976548, 21828089]
RBPJ (Recombining binding protein suppressor of hairless) activates (majority of sources) or inhibits [this gene product] [ACSN, Wang; PMID 14976548, 21828089]
PRKD2 (Serine/threonine-protein kinase D2) acts on [this gene product] [PhosphoPoint, SPIKE; PMID 15231748]
STK38 (Serine/threonine-protein kinase 38) activates [this gene product] [REACH, RLIMS-P, SIGNOR, Sparser; PMID 27129302]
Signalling regulators without a cited paper, each inhibits [this gene product]: CTBP1, KDM1A, RBBP8, SPEN [Wang]
Signalling regulators without a cited paper, each activates [this gene product]: JUN, RBFOX2 [Wang]
NOTCH1 (Neurogenic locus notch homolog protein 1) induces transcription of [this gene product] [GOA, KEGG, Pavlidis2021, SIGNOR, TFactS; PMID 10964718, 11486044, 11486045, 11971902, 12814948, 14739937, 20007915, 21956839]
RBPJ (Recombining binding protein suppressor of hairless) induces transcription of [this gene product] [ExTRI, HOCOMOCO, KEGG, TFactS, DoRothEA confidence A; PMID 10964718, 11486044, 11486045, 11971902, 12814948, 14739937]
AR (Androgen receptor) induces transcription of [this gene product] [ExTRI, HTRIdb; PMID 15684393, 20610535]
JUN (Transcription factor Jun) induces transcription of [this gene product] [TFactS, TRRUST, DoRothEA confidence A; PMID 12384550, 15314183]
DUX4 (Double homeobox protein 4) induces transcription of [this gene product] [SIGNOR, TRRUST, DoRothEA confidence D; PMID 24278031]
FOXP3 (Forkhead box protein P3) regulates transcription of [this gene product] [HTRIdb; PMID 20554955]
HEY2 (Hairy/enhancer-of-split related with YRPW motif protein 2) induces transcription of [this gene product] [GOA; PMID 15107403]
HIF1A (Hypoxia-inducible factor 1-alpha) induces transcription of [this gene product] [ExTRI, TFe, DoRothEA confidence A; PMID 20010940]
MAML1 (Mastermind-like protein 1) represses transcription of [this gene product] [TRRUST; PMID 18503747]
MSX1 (Homeobox protein MSX-1) induces transcription of [this gene product] [TRRUST, DoRothEA confidence D; PMID 18201699]
NOTCH1+NOTCH2+RBPJ complex induces transcription of [this gene product] [SIGNOR; PMID 21193018]
NOTCH1+NOTCH3+RBPJ complex induces transcription of [this gene product] [SIGNOR; PMID 21193018]
NOTCH1+NOTCH4+RBPJ complex induces transcription of [this gene product] [SIGNOR; PMID 21193018]
NOTCH1+RBPJ complex induces transcription of [this gene product] [SIGNOR; PMID 21193018]
NR2F2 (COUP transcription factor 2) induces transcription of [this gene product] [TRRUST, DoRothEA confidence D; PMID 23345397]
Phosphorylation at Ser68 by STK38 [REACH, RLIMS-P, SIGNOR, Sparser; PMID 27129302]
Binding partners, no direction known: ARNT [HPRD, MPPI; PMID 10692439]; CCND1 [KEGG]; CDK1 [KEGG]; CDKN1A [KEGG]; ERBB2 [KEGG]; FBXW7 [CancerCellMap, HPRD; PMID 11585921]; GATA1 [CancerCellMap, Cui2007, HPRD, SPIKE, Wang; PMID 15314183]; [this gene product] [HINT, HPRD; PMID 19802006, 11279181]; HEY2 [HINT, IntAct; PMID 19802006, 27129302, 33961781, 34819669]; LAPTM5 [HPRD, SPIKE; PMID 15231748]; MYC [KEGG]; NFKB2 [KEGG]; RBPJL [KEGG]; SKIL [HPRD, SPIKE; PMID 15231748]; SLC12A9 [KEGG]; SMAD9 [HPRD, SPIKE; PMID 15231748, 16189514]

Intercellular roles and location: intracellular

Target: HEY1
Identifier: Q9Y5J3
Protein name: Hairy/enhancer-of-split related with YRPW motif protein 1